A KEGG ortholog group

Functional classification
KEGG Orthology (KO) > Brite Hierarchies > Protein families: metabolism > Polyketide biosynthesis proteins
Polyketide biosynthesis proteins > Polyketide tailoring proteins > Oxygenase

Name of this ortholog: monooxygenase
KEGG ortholog K15319
Symbol: APTC

References
Li Y et al. Comparative characterization of fungal anthracenone and naphthacenedione biosynthetic pathways reveals an alpha-hydroxylation-dependent Claisen-like cyclization catalyzed by a dimanganese thioesterase. J Am Chem Soc 133:15773-85 (2011) doi:10.1021/ja206906d
Szewczyk E et al. Identification and characterization of the asperthecin gene cluster of Aspergillus nidulans. Appl Environ Microbiol 74:7607-12 (2008) doi:10.1128/AEM.01743-08
